Category: CTAG/PCC1
Organism: Homo sapiens
Source: UniProt family, family

Members (3):
CTAG1B, CTAG2, LAGE3